ER stress-unfolded protein response (UPRer)
Organism: Caenorhabditis elegans. WikiPathways WP2578.
Classified as: endoplasmic reticulum stress  - the unfolded protein response pathway

Correctly folding proteins is a severely complicated process that fails at times, despite the controlled environment of the ER and numerous molecular helpers. Under normal conditions, these misfolded proteins are degraded through the ER-associated degradation (ERAD) mechanism. However, various physiological or environmental stressors can inhibit or overwhelm these normal mechanisms resulting in an increase in the amount of misfolded proteins, which trigger the Unfolded Protein Response (UPR). Organisms have evolved the UPR to handle this ER stress and suppress the toxicity of accumulated misfolded proteins (proteotoxicity). In mammals the UPR attenuates protein synthesis through PERK/PEK1 and increases transcription of folding and ERAD components through activation of potent transcription factors through IRE1 splicing of XBP1 mRNA and ER-stress cleavage of ATF-6. These events ultimately augment folding and enhance degradation capacity of the organelle. In C. elegans, the UPR also activates transcriptional regulators that reduce protein synthesis and increase the number of components necessary to deal with misfolded proteins.

Interactions:
- tunicamycin [endoplasmic reticulum] stimulates ER Stress (unfolded proteins) [endoplasmic reticulum]
- Environmental stress (e.g. heat, hypoxia, pathogens) stimulates ER Stress (unfolded proteins) [endoplasmic reticulum]
- HUT-1 [endoplasmic reticulum] inhibits ER Stress (unfolded proteins) [endoplasmic reticulum] (PMID 19270184)
- APY-1 inhibits ER Stress (unfolded proteins) [endoplasmic reticulum] (PMID 18216284)
- ATF-6 [endoplasmic reticulum] leads to ATF-6 [golgi apparatus] (catalysed by ER Stress (unfolded proteins) [endoplasmic reticulum])
- ATF-6 [golgi apparatus] is converted to ATF-6 [golgi apparatus] (catalysed by S2PProtease (Y56A3A.2) [golgi apparatus]; PMID 16184190)
- ATF-6 [golgi apparatus] leads to ATF-6 bZip domain
- ATF-6 bZip domain stimulates cht-1 [nucleus]
- ATF-6 bZip domain stimulates apy-1 [nucleus] (PMID 18216284)
- apy-1 [nucleus] leads to APY-1
- apy-1 [nucleus] -> apy-1 [nucleus] (transcription/translation)
- 2xIRE-1 complex is converted to xbp-1 mRNA [endoplasmic reticulum] (Activation of the UPR causes IRE1-dependent splicing of a small intron from the XBP-1 mRNA both in C. elegans and mice.; PMID 11780124)
- xbp-1 mRNA [endoplasmic reticulum] leads to XBP-1 [nucleus]
- XBP-1 [nucleus] stimulates 139 genes induced by IRE-1/XBP-1 pathway [nucleus]
- XBP-1 [nucleus] stimulates hsp-4 [nucleus]
- XBP-1 [nucleus] stimulates crt-1 [nucleus] (PMID 17651753)
- XBP-1 [nucleus] stimulates (uggt-1, uggt-2) (PMID 22073243)
- XBP-1 [nucleus] stimulates apy-1 [nucleus] (PMID 18216284)
- 139 genes induced by IRE-1/XBP-1 pathway [nucleus] stimulates [ERAD Pathway] [endoplasmic reticulum]
- 139 genes induced by IRE-1/XBP-1 pathway [nucleus] -> 139 genes induced by IRE-1/XBP-1 pathway [nucleus] (transcription/translation)
- hsp-4 [nucleus] leads to HSP-4/ BiP/GRP78 [endoplasmic reticulum]
- hsp-4 [nucleus] -> hsp-4 [nucleus] (transcription/translation)
- crt-1 [nucleus] leads to CRT-1 [endoplasmic reticulum]
- PEK-1 leads to PEK-1 (catalysed by ER Stress (unfolded proteins) [endoplasmic reticulum])
- IRE-1 [endoplasmic reticulum] leads to IRE-1 [endoplasmic reticulum] (catalysed by ER Stress (unfolded proteins) [endoplasmic reticulum]; PMID 11779465)
- ABU-1 [endoplasmic reticulum] stimulates hsp-4 [nucleus] (abu-1 (AC3.3) activated the ER stress marker hsp-4::GFP; PMID 12186849)
- 2xPEK-1 complex stimulates 21 genes induced by PEK-1 [nucleus] (PMID 19861400)
- 21 genes induced by PEK-1 [nucleus] -> 21 genes induced by PEK-1 [nucleus] (transcription/translation)
- eIF2alpha (eif-2alpha) is converted to eIF2alpha (eif-2alpha) (catalysed by 2xPEK-1 complex; PMID 19861400, 10677345)
- eIF2alpha (eif-2alpha) inhibits [Translation] (In metazoans, ER stress activates PEK-1, which then phosphorylates the alpha subunit of eukaryotic translation initiation factor 2 (EIF2alpha). Phosphorylated EIF2alpha attenuates translation in general.; PMID 19861400, 10677345)
- ER Chaperones (CRT-1, HSP-3/ BiP/GRP78, HSP-4/ BiP/GRP78) leads to ER Chaperones (HSP-4/ BiP/GRP78, HSP-3/ BiP/GRP78, CRT-1)
- ER Chaperones (HSP-4/ BiP/GRP78, HSP-3/ BiP/GRP78, CRT-1) inhibits ER Stress (unfolded proteins) [endoplasmic reticulum]
- HSP-3/ BiP/GRP78 [endoplasmic reticulum] inhibits hsp-4 [nucleus] (PMID 15907843)
- UDP Enzymes (UGGT-1, APY-1, UGGT-2) leads to UDP Enzymes (APY-1, UGGT-1, UGGT-2)
- UDP Enzymes (APY-1, UGGT-1, UGGT-2) inhibits ER Stress (unfolded proteins) [endoplasmic reticulum] (PMID 22073243)
- uggt-2 [nucleus] leads to UGGT-2
- uggt-1 [nucleus] leads to UGGT-1
- uggt-1 [nucleus] -> uggt-1 [nucleus] (transcription/translation)

Also drawn, without a connecting line: 2xIRE-1 complex; BiP/ GRP78

Genes and proteins (15): uggt-1, atf-6, pek-1, apy-1, hsp-4, crt-1, eif-2alpha, Y56A3A.2, cht-1, xbp-1, abu-1, hsp-3, hut-1, ire-1, uggt-2

Metabolites: tunicamycin (CHEBI:29699)

Linked pathways: Translation; Development; ERAD Pathway; ER homeostasis
Diagram labels: Endoplasmic Reticulum; Unfolded Proteins; LEGEND; .......; Golgi Apparatus; Nucleus
Notes on components:
- ATF-6 bZip domain: UPR transducer. Few genes depend on ATF-6 induction in response to ER-stress.
- PEK-1: UPR-transducer
- BiP/ GRP78: Although not directly shown in C. elegans, BiP/GRP78 (HSP-3 or HSP-4 in C. elegans) has been shown to bind to IRE-1 in its monomeric state in other organisms. Unfolded proteins are thought to compete with IRE-1 for binding to BiP/GRP78 such that an increased load of unfolded proteins would cause dissociation of BiP/GRP78 from IRE-1, thereby allowing IRE-1 dimerization and subsequent activation of XBP-1.
- HUT-1: HUT-1 is a UDP-Galactose transporter required for normal ER homeostasis
- IRE-1: UPR transducer
- ATF-6: UPR transducer. Few genes depend on ATF-6 induction in response to ER-stress.
- BiP/ GRP78: Although not directly shown in C. elegans, BiP/GRP78 (HSP-3 or HSP-4 in C. elegans) has been shown to bind to PEK-1 in its monomeric state in other organisms. Unfolded proteins are thought to compete with PEK-1 for binding to BiP/GRP78 such that an increased load of unfolded proteins would cause dissociation of BiP/GRP78 from PEK-1, thereby allowing PEK-1 dimerization and subsequent eIF2-alpha phosphorylation, and thus inhibition of translation.
Literature for components:
- ATF-6 bZip domain: PMID 16184190, 19861400
- PEK-1: PMID 19861400, 11779465
- [Development]: PMID 11779465
- IRE-1: PMID 19861400
- ATF-6: PMID 16184190, 19861400
- [ER homeostasis]: PMID 11779465
References:
- Dejima K et al. (2009) The ortholog of human solute carrier family 35 member B1 (UDP-galactose transporter-related protein 1)is involved in maintenance of ER homeostasis and essential for larval development in Caenorhabditis elegans. FASEB J. PMID 19270184
- Lee D et al. (2007) Differential requirement of unfolded protein response pathway for calreticulin expression in Caenorhabditis elegans. J Mol Biol. PMID 17651753
- Uccelletti D et al. (2008) APY-1, a novel Caenorhabditis elegans apyrase involved in unfolded protein response signalling and stress responses. Mol Biol Cell. PMID 18216284
- Kapulkin WJ et al. (2005) Compensatory regulation among ER chaperones in C. elegans. FEBS Lett. PMID 15907843
- Mori K (2009) Signalling pathways in the unfolded protein response: development from yeast to mammals. J Biochem. PMID 19861400
- Buzzi LI et al. (2011) The two Caenorhabditis elegans UDP-glucose:glycoprotein glucosyltransferase homologues have distinct biological functions. PLoS One. PMID 22073243
- Shen X et al. (2005) Genetic interactions due to constitutive and inducible gene regulation mediated by the unfolded protein response in C. elegans. PLoS Genet. PMID 16184190
- Sood R et al. (2000) Pancreatic eukaryotic initiation factor-2alpha kinase (PEK) homologues in humans, Drosophila melanogaster and Caenorhabditis elegans that mediate translational control in response to endoplasmic reticulum stress. Biochem J. PMID 10677345
- Shen X et al. (2001) Complementary signaling pathways regulate the unfolded protein response and are required for C. elegans development. Cell. PMID 11779465
- Urano F et al. (2002) A survival pathway for Caenorhabditis elegans with a blocked unfolded protein response. J Cell Biol. PMID 12186849
- Calfon M et al. (2002) IRE1 couples endoplasmic reticulum load to secretory capacity by processing the XBP-1 mRNA. Nature. PMID 11780124